An enzyme

Reaction:
L-enduracididine + 2-oxoglutarate + O2 = (3S)-3-hydroxy-L-enduracididine + succinate + CO2

Reactions in KEGG:
L-Enduracididine + 2-Oxoglutarate + Oxygen <=> (3S)-3-Hydroxy-L-enduracididine + Succinate + CO2 (R10413)

Substrates:
L-enduracididine; 2-oxoglutarate; O2

Products:
(3S)-3-hydroxy-L-enduracididine; succinate; CO2

The enzyme described above: enduracididine beta-hydroxylase
EC 1.14.11.40
Class: Oxidoreductases > Acting on paired donors, with incorporation or reduction of molecular oxygen > With 2-oxoglutarate as one donor, and incorporation of one atom of oxygen into each donor
Systematic name: L-enduracididine,2-oxoglutarate:oxygen oxidoreductase (3-hydroxylating)
Also called: MppO; L-enduracididine,2-oxoglutarate:O2 oxidoreductase (3-hydroxylating)

Comment:
Fe2+-dependent enzyme. The enzyme is involved in biosynthesis of the nonproteinogenic amino acid beta-hydroxyenduracididine, a component of the mannopeptimycins (cyclic glycopeptide antibiotic), produced by Streptomyces hygroscopicus NRRL 30439.

Orthologs:
enduracididine beta-hydroxylase (mppO, K20157)

History:
EC 1.14.11.40 created 2013

References:
Haltli B et al. Investigating beta-hydroxyenduracididine formation in the biosynthesis of the mannopeptimycins. Chem Biol 12:1163-8 (2005) PMID:16298295
Magarvey NA et al. Biosynthetic pathway for mannopeptimycins, lipoglycopeptide antibiotics active against drug-resistant gram-positive pathogens. Antimicrob Agents Chemother 50:2167-77 (2006) PMID:16723579
